MNXR147330: UDP-D-xylose:dolichyl-phosphate D-xylosyltrtansferase

Reaction: UDP (MNXM1102128) + Dolichyl D-xylosyl phosphate (MNXM735390) = dolichyl phosphate (MNXM1107957) + UDP-alpha-D-xylose (MNXM1363954)
Not balanced or not checked.
Compounds:
- UDP (MNXM1102128; chebi:58223), C9H11N2O12P2, charge -3, SMILES O=C1C=CN([C@@H]2O[C@H](COP(=O)([O-])OP(=O)([O-])[O-])[C@@H](O)[C@H]2O)C(=O)N1
- Dolichyl D-xylosyl phosphate (MNXM735390; seedM:cpd11821)
- dolichyl phosphate (MNXM1107957; chebi:16214), C25H45O4P, charge 0, SMILES CC(C)=CCC/C(C)=C/CC/C(C)=C/CC/C(C)=C\CCC(C)CCOP(=O)(O)O
- UDP-alpha-D-xylose (MNXM1363954; chebi:57632), C14H20N2O16P2, charge -2, SMILES O=C1C=CN([C@@H]2O[C@H](COP(=O)([O-])OP(=O)([O-])O[C@H]3OC[C@@H](O)[C@H](O)[C@H]3O)[C@@H](O)[C@H]2O)C(=O)N1
EC numbers: 2.4.2.32 (dolichyl-phosphate D-xylosyltransferase)

The same reaction in each source database:
- ModelSEED rxn06003 (UDP-D-xylose:dolichyl-phosphate D-xylosyltrtansferase; R01472): H+ + UDP-xylose + Dolichyl phosphate = UDP + Dolichyl D-xylosyl phosphate
